MNXR150487: reaction in the MetaNetX namespace

Reaction: 4 L-alanine (MNXM1105732) + H(+) (MNXM1) + 17-oxosparteine (MNXM739330) + 3 H2O (WATER) = 4 pyruvate (MNXM23) + 3 cadaverine (MNXM943)
Mass and charge balanced.

The same reaction in each source database:
- MetaCyc RXN-8688: 3 cadaverine + 4 pyruvate => H+ + 17-oxosparteine + 4 L-alanine + 3 H2O
